Text mining of the figure suggests these Homo sapiens genes: ATF6, EIF2A, ATF4

Caption: Schematic diagram illustrating the proposed mechanism of (−)-agelamide D-mediated radiosensitization in HCC. (A) Ionizing radiation induces ER stress via reactive oxygen species (ROS) generation, which triggers unfolded protein response. Activation of PERK/eIF2α/ATF4 pathway promotes survival, leading to radioresistance. (B) Combination with radiation and algeloxime D induces severe ER stress. Elevated level of ATF4 switches from adaptive survival to apoptotic cell death via CHOP-mediated apoptotic signaling.
Paper: Therapeutic Potential of (−)-Agelamide D, a Diterpene Alkaloid from the Marine Sponge Agelas sp., as a Natural Radiosensitizer in Hepatocellular Carcinoma Models. Changhoon Choi, et al. Mar Drugs. 2020 Oct;18(10):500. PMC7600430, F7
Pathway figure: Schematic diagram illustrating the proposed mechanism of (−)-agelamide D-mediated radiosensitization in HCC
